Source: MiMeDB, the Microbial Metabolites Database

Reactions (main precursor => main product):
L-Proline => diphosphate; enzyme: L-proline--[L-prolyl-carrier protein] ligase; found in 4 microbes, among them Streptomyces coelicolor, Pseudomonas fluorescens, Aspergillus aculeatus; source RHEA
L-Alanine => (S)-8-amino-7-oxononanoic acid; enzyme: Putative 8-amino-7-oxononanoate synthase; found in 303 microbes, among them Methanococcus vannielii, Methanococcus aeolicus, Methanocaldococcus jannaschii, Burkholderia cenocepacia, Aeromonas hydrophila, Magnetococcus marinus, Mycobacterium ulcerans, Mycobacterium avium, Mycobacterium smegmatis, Bacillus thuringiensis, Escherichia coli, Pelobacter carbinolicus, Neisseria meningitidis, Yersinia enterocolitica, Azoarcus sp. BH72, Mycobacterium bovis, Mycobacterium vanbaalenii, Acidovorax citrulli, Marinobacter nauticus, Mycobacterium sp. KMS, Burkholderia mallei, Polaromonas naphthalenivorans, Halorhodospira halophila, Methylibium petroleiphilum, Clostridium thermocellum, Burkholderia pseudomallei, Mycobacterium sp. JLS, Herminiimonas arsenicoxydans, Burkholderia vietnamiensis, Aeromonas salmonicida, Mycobacterium gilvum, Yersinia pestis, Stutzerimonas stutzeri, Enterobacter sp. 638, mendocina, Acidiphilium cryptum, Geobacter uraniireducens, Mycobacterium tuberculosis, Haemophilus influenzae, Pseudomonas putida, Thermosipho melanesiensis, Janthinobacterium sp. Marseille, Klebsiella pneumoniae, Alkaliphilus metalliredigens, Pseudomonas aeruginosa, Marinomonas sp. MWYL1, pseudotuberculosis, Bacillus cytotoxicus, Anaeromyxobacter sp. Fw109-5, Fervidobacterium nodosum, Parvibaculum lavamentivorans, Cronobacter sakazakii, Vibrio campbellii, amyloliquefaciens, Citrobacter koseri, Bacillus pumilus, Serratia proteamaculans, Alkaliphilus oremlandii, Desulfococcus oleovorans, Burkholderia multivorans, Petrotoga mobilis, Delftia acidovorans, Gluconacetobacter diazotrophicus, Bordetella petrii, Salmonella enterica, Bacillus weihenstephanensis, Methylobacterium extorquens, Acaryochloris marina, Microcystis aeruginosa, Thermoanaerobacter sp. X514, Thermoanaerobacter pseudethanolicus, Xanthomonas campestris, Caulobacter sp. K31, Xylella fastidiosa, Methylobacterium sp. 4-46, Candidatus Desulforudis audaxviator, Methylobacterium radiotolerans, Synechococcus sp. PCC 7002, Leptothrix cholodnii, Exiguobacterium sibiricum, Burkholderia ambifaria, Methylobacterium populi, Cupriavidus taiwanensis, Stenotrophomonas maltophilia, Mycobacterium marinum, Beijerinckia indica, Nostoc punctiforme, Burkholderia phymatum, Xanthomonas oryzae, Burkholderia phytofirmans, Shigella boydii, Ralstonia pickettii, tasmaniensis, Geobacter lovleyi, Cellvibrio japonicus, Chlorobaculum parvum, Proteus mirabilis, Phenylobacterium zucineum, Neisseria gonorrhoeae, Anaeromyxobacter sp. K, Geobacter bemidjiensis, Acidithiobacillus ferrooxidans, Vibrio fischeri, Coprothermobacter proteolyticus, Thermodesulfovibrio yellowstonii, Aliivibrio salmonicida, Anoxybacillus flavithermus, Bacillus cereus, Thermosipho africanus, Cyanothece sp. PCC 8801, Cyanothece sp. PCC 7424, Methylobacterium chloromethanicum, Escherichia fergusonii, Vibrio splendidus, Methylocella silvestris, Haemophilus parasuis, Thioalkalivibrio sp. HL-EbGR7, Caulobacter crescentus, Cyanothece sp. PCC 7425, Methylobacterium nodulans, Desulfovibrio desulfuricans, Anaeromyxobacter dehalogenans, Mycobacterium leprae, Geobacter sp. FRC-32; source RHEA
2,3-Dihydroxybenzoate => diphosphate; enzyme: Vibriobactin-specific 2,3-dihydroxybenzoate-AMP ligase; found in 4 microbes, among them Vibrio cholerae, Escherichia coli, Bacillus subtilis; source RHEA

Reaction type: Ligation; Synthesis